MNXR206790: reaction in the MetaNetX namespace

Reaction: Hydroxy Ropinirole (MNXM1560739) [side 1] = Hydroxy Ropinirole (MNXM1560739) [side 2]
Mass and charge balanced. Transport between compartments.

The same reaction in each source database:
- VMH RPN_OHte: Hydroxy Ropinirole [cytosol] => Hydroxy Ropinirole [extracellular]
- VMH RPN_OHtepp: Hydroxy Ropinirole [cytosol] => Hydroxy Ropinirole [periplasm]
- VMH RPN_OHtex: Hydroxy Ropinirole [extracellular] => Hydroxy Ropinirole [periplasm]
